Equation: a beta-D-galactosyl-(1->4)-N-acetyl-beta-D-glucosaminyl derivative + CMP-N-acetyl-beta-neuraminate = an N-acetyl-alpha-neuraminyl-(2->3)-beta-D-galactosyl-(1->4)-N-acetyl-beta-D-glucosaminyl derivative + CMP + H(+)
Left side:
- a beta-D-galactosyl-(1->4)-N-acetyl-beta-D-glucosaminyl derivative [β-D-galactosyl-(1→4)-N-acetyl-β-D-glucosaminide]: CHEBI:133507; formula C14H24NO11R, charge 0; SMILES *O[C@@H]1O[C@H](CO)[C@@H](O[C@@H]2O[C@H](CO)[C@H](O)[C@H](O)[C@H]2O)[C@H](O)[C@H]1NC(C)=O
- CMP-N-acetyl-beta-neuraminate [CMP-N-acetyl-β-neuraminate(2−)]: CHEBI:57812; formula C20H29N4O16P, charge -2; SMILES CC(=O)N[C@H]1[C@H]([C@H](O)[C@H](O)CO)O[C@](OP(=O)([O-])OC[C@H]2O[C@@H](n3ccc(N)nc3=O)[C@H](O)[C@@H]2O)(C(=O)[O-])C[C@@H]1O
Right side:
- an N-acetyl-alpha-neuraminyl-(2->3)-beta-D-galactosyl-(1->4)-N-acetyl-beta-D-glucosaminyl derivative [α-N-acetylneuraminyl-(2→3)-β-D-galactosyl-(1→4)-N-acetyl-β-D-glucosaminide(1−)]: CHEBI:136545; formula C25H40N2O19R, charge -1; SMILES *O[C@@H]1O[C@H](CO)[C@@H](O[C@@H]2O[C@H](CO)[C@H](O)[C@H](O[C@]3(C(=O)[O-])C[C@H](O)[C@@H](NC(C)=O)[C@H]([C@H](O)[C@H](O)CO)O3)[C@H]2O)[C@H](O)[C@H]1NC(C)=O
- CMP [cytidine 5'-monophosphate(2−)]: CHEBI:60377; formula C9H12N3O8P, charge -2; SMILES Nc1ccn([C@@H]2O[C@H](COP(=O)([O-])[O-])[C@@H](O)[C@H]2O)c(=O)n1
- H(+) [hydron]: CHEBI:15378; formula H, charge 1; SMILES [H+]
Reaction SMILES (left to right): *O[C@@H]1O[C@H](CO)[C@@H](O[C@@H]2O[C@H](CO)[C@H](O)[C@H](O)[C@H]2O)[C@H](O)[C@H]1NC(C)=O.[H][C@@]1([C@H](O)[C@H](O)CO)O[C@](OP(=O)([O-])OC[C@H]2O[C@@H](N3C=CC(N)=NC3=O)[C@H](O)[C@@H]2O)(C(=O)[O-])C[C@H](O)[C@H]1NC(C)=O>>*O[C@@H]1O[C@H](CO)[C@@H](O[C@@H]2O[C@H](CO)[C@H](O)[C@H](O[C@]3(C(=O)[O-])C[C@H](O)[C@@H](NC(C)=O)[C@]([H])([C@H](O)[C@H](O)CO)O3)[C@H]2O)[C@H](O)[C@H]1NC(C)=O.NC1=NC(=O)N([C@@H]2O[C@H](COP(=O)([O-])[O-])[C@@H](O)[C@H]2O)C=C1.[H+]
Status: approved, chemically balanced.
General form of 3 reaction(s):
- N(4)-{beta-D-Gal-(1->4)-beta-D-GlcNAc-(1->2)-[beta-D-Gal-(1->4)-beta-D-GlcNAc-(1->4)]-alpha-D-Man-(1->3)-[beta-D-Gal-(1->4)-beta-D-GlcNAc-(1->2)-[beta-D-Gal-(1->4)-beta-D-GlcNAc-(1->6)]-alpha-D-Man-(1->6)]-beta-D-Man-(1->4)-beta-D-GlcNAc-(1->4)-beta-D-GlcNAc}-L-asparaginyl-[protein] + CMP-N-acetyl-beta-neuraminate = N(4)-{beta-D-Gal-(1->4)-beta-D-GlcNAc-(1->2)-[beta-D-Gal-(1->4)-beta-D-GlcNAc-(1->4)]-alpha-D-Man-(1->3)-[alpha-Neu5Ac-(2->3)-beta-D-Gal-(1->4)-beta-D-GlcNAc-(1->2)-[beta-D-Gal-(1->4)-beta-D-GlcNAc-(1->6)]-alpha-D-Man-(1->6)]-beta-D-Man-(1->4)-beta-D-GlcNAc-(1->4)-beta-D-GlcNAc}-L-asparaginyl-[protein] + CMP + H(+) (RHEA:56264)
- a neolactoside nLc4Cer + CMP-N-acetyl-beta-neuraminate = a neolactoside IV(3)-alpha-NeuAc-nLc4Cer + CMP + H(+) (RHEA:65432)
- a neolactoside nLc6Cer + CMP-N-acetyl-beta-neuraminate = a neolactoside VI(3)-alpha-NeuNAc-nLc6Cer + CMP + H(+) (RHEA:80755)

Enzymes curated in Swiss-Prot (19 proteins, 11 organisms):
- Homo sapiens (Human): ST3GAL3 (Q11203; by similarity); ST3GAL4 (Q11206; physiological direction left-to-right; experimental; PMID:37632720, PMID:8288606, PMID:8611500); ST3GAL6 (Q9Y274; physiological direction left-to-right; experimental; PMID:10206952, PMID:26692484)
- Mus musculus (Mouse): St3gal3 (P97325; experimental; PMID:9184827); St3gal6 (Q8VIB3; physiological direction left-to-right; by similarity); St3gal4 (Q91Y74; physiological direction left-to-right; by similarity)
- Neisseria meningitidis serogroup B (strain ATCC BAA-335 / MC58): lst (P72097; experimental; PMID:8910446)
- Pasteurella multocida: Pm0188 (Q15KI8; experimental; PMID:16351087, PMID:35872821)
- Bos taurus (Bovine): ST3GAL6 (Q6H8M7; physiological direction left-to-right; by similarity)
- Haemophilus influenzae (strain ATCC 51907 / DSM 11121 / KW20 / Rd): lsgB (Q48211; curator inference; PMID:11842084)
- Neisseria gonorrhoeae: lst (P72074; by similarity)
- Neisseria meningitidis serogroup A / serotype 4A (strain DSM 15465 / Z2491): lst (Q9JUV5; by similarity)
- Pan troglodytes (Chimpanzee): ST3GAL4 (P61130; physiological direction left-to-right; by similarity); ST3GAL3 (P61132; by similarity); ST3GAL6 (Q6KB54; physiological direction left-to-right; by similarity)
- Pongo abelii (Sumatran orangutan) (Pongo pygmaeus abelii): ST3GAL6 (Q5RE85; physiological direction left-to-right; by similarity)
- Rattus norvegicus (Rat): St3gal4 (P61131; physiological direction left-to-right; by similarity); St3gal6 (P61943; physiological direction left-to-right; by similarity); St3gal3 (Q02734; by similarity)

Literature: PMID:16238314, PMID:7130178, PMID:7204397, PMID:9184827, PMID:26692484

Enzyme classification: EC 2.4.3.6, N-acetyllactosaminide alpha-2,3-sialyltransferase
Gene Ontology function: GO:0008118 N-acetyllactosaminide alpha-2,3-sialyltransferase activity
Cross-references: KEGG R04596
Rhea entry RHEA:52316.
